An enzyme class
Reactions measured:
- UDPxylose + Zeatin <-> UDP + O-beta-D-Xylosylzeatin
- UDPxylose + Dihydrozeatin <-> UDP + O-beta-D-Xylosyldihydrozeatin

EC 2.4.2.40, zeatin O-beta-D-xylosyltransferase (SABIO-RK enzyme)
Other names: UDP-D-xylose:zeatin O-beta-D-xylosyltransferase; uridine diphosphoxylose-zeatin xylosyltransferase; zeatin O-xylosyltransferase
Class: Transferases > Glycosyltransferases > Pentosyltransferases